Acetate (cpd00029) in ModelSEED biochemistry (part 2 of 2)

formula C2H3O2, charge -1, mass 59.0; SMILES CC(=O)[O-]; InChIKey QTBSBXVTEAMEQO-UHFFFAOYSA-M

Synonyms: ACET; ACETATE ION; Acetic acid; Azetat; CH3-COO(-); Ethanoat; Ethanoic acid; Glacial acetic acid

KEGG C00033; MetaCyc ACET, CPD-24335; ChEBI 30089; BiGG ac

- H2O + 2-Oxoglutarate + 5-Acetamidopentanoate <=> L-Glutamate + Acetate + 5-Oxopentanoate (rxn27437, EC 2.6.1.-)
- H2O + Pyruvate + Ubiquinone-8 <=> CO2 + Acetate + ubiquinol(8) (rxn28122, EC 1.2.2.2)
- ADP + Phosphate + Glycine + Donor-H2 <=> H2O + ATP + NH3 + Acetate + Acceptor (rxn28124)
- L-Cysteine + O-Acetyl-L-homoserine => Acetate + H+ + L-Cystathionine (rxn28338)
- H2O + N-Acetylornithine <=> Acetate + Ornithine (rxn29983, EC 3.5.1.16)
- NAD + Acetaldehyde => NADH + Acetate (rxn31030)
- O-Acetyl-L-homoserine + Selenocysteine => Acetate + H+ + Selenocystathionine (rxn31265, EC 1.1.1.124, 1.1.1.138)
- Selenocysteine + C05700 <=> Acetate + Selenocystathionine (rxn31686, EC 2.5.1.48)
- H2S + O-Acetyl-L-serine => Acetate + Cysteine (rxn33959, EC 2.5.1.47)
- H2S + O-Acetyl-L-homoserine => Acetate + Homocysteine (rxn33980, EC 2.5.1.49)
- H2O + ATP + NADPH + Acetyl-CoA + 2 L-Glutamate <=> NADP + ADP + Phosphate + CoA + 2-Oxoglutarate + Acetate + Ornithine (rxn33990, EC 1.2.1.38, 2.3.1.11)
- Extracellualr Acetate [outside] <=> Acetate [inside] (rxn34074)
- H2O + G00143 <=> Acetate + G00144 (rxn34310)
- H2S2O3 + O-Acetyl-L-serine => Acetate + H+ + L-Selenocysteine (rxn34662, EC 2.5.1.144, 2.5.1.47)
- H2O + all-trans-Retinyl acetate <=> Acetate + H+ + 11-cis-Retinol (rxn35462)
- O-Acetyl-L-homoserine + Selenocysteine <=> Acetate + Selenocystathionine (rxn35477)
- H2O + N-Acetyl-L-glutamate <=> L-Glutamate + Acetate (rxn36655, EC 3.5.1.14)
- H2O + N-Acetylmethionine <=> Acetate + L-Methionine (rxn36656, EC 3.5.1.14)
- H2O + Pyruvate + Ubiquinone-9 => CO2 + Acetate + ubiquinol(9) (rxn37076, EC 1.2.5.1)
- H2O + Pyruvate + Ubidecarenone => CO2 + Acetate + ubiquinol(10) (rxn37077, EC 1.2.5.1)
- H2O + (GlcNAc)1(Ino-P)1 <=> Acetate + (GlcN)1(Ino-P)1 (rxn39529)
- H2O + 4-Hydroxyphenyl acetate => Acetate + H+ + Quinol (rxn39781)
- NADPH + coumaryl acetate => NADP + Acetate + Chavicol (rxn40103)
- Homocysteine + O-Acetyl-L-serine => Acetate + H+ + L-Cystathionine (rxn40142, EC 2.5.1.134)
- H2O + Versiconol acetate <=> Acetate + Versiconol (rxn40207, EC 3.1.1.94)
- H2O + Versiconal hemiacetal acetate => Acetate + H+ + Versiconal (rxn40210)
- O-Acetyl-L-serine + Hydroxyurea <=> Acetate + H+ + O-Ureido-L-serine (rxn40255, EC 2.6.99.3)
- H2O + Mercapturic acid <=> Acetate + R-S-Alanine (rxn40322, EC 3.5.1.114)
- Acetyl-CoA + Itaconate <=> Acetate + Itaconyl-CoA (rxn40352)
- Acetyl-CoA + Oxalate <=> Acetate + Oxalyl-CoA (rxn40364, EC 2.8.3.19)
- H2O + Devoton => Acetate + H+ + Methanol (rxn40444, EC 3.1.1.M3)
- H2O + 3,4,15-triacetyl-nivalenol <=> Acetate + H+ + 4,15-diacetylnivalenol (rxn40513, EC 3.1.1.-)
- H2O + chitobiose-6-phosphate <=> Acetate + N-monoacetylchitobiose 6'-phosphate (rxn40761, EC 3.5.1.105)
- H2O + 17-O-Acetylajmaline <=> Acetate + H+ + ajmaline (rxn40834, EC 3.1.1.80)
- H2O + Ethyl acetate => Acetate + H+ + Ethanol (rxn40993, EC 3.1.1.M4)
- H2O + 3''-O-acetyl-ADP-ribose => Acetate + H+ + ADPribose (rxn41104, EC 3.1.1.y)
- H2O + 3,15-acetyl-deoxynivalenol <=> Acetate + H+ + 15-ADON (rxn41122)
- H2O + Mercapturic acid <=> Acetate + S-Substituted-L-Cysteines (rxn41249, EC 3.5.1.114)
- H2O + Tubulin-acetyl-L-lysine <=> Acetate + BCCP-monomers (rxn41256, EC 3.5.1.98)
- Acetyl-CoA + 2-Butenoate <=> Acetate + Crotonyl-CoA (rxn41271, EC 2.8.3.-)
- Acetyl-CoA + D-Lactate <=> Acetate + D-lactoyl-CoA (rxn41806, EC 2.8.3.1)
- H2O + N-acetylphosphinothricyl-L-alanyl-L-leucine <=> Acetate + 4-(hydroxymethylphosphinyl)-L-2-aminobutanoyl-L-alanyl-L-leucine (rxn41828)
- H2O + 2-methyl-1-propyl acetate => Acetate + H+ + Isobutyl alcohol (rxn41866)
- H2O + Phenethyl acetate => Acetate + H+ + 2-phenylethanol (rxn41874)
- 2 S-Adenosyl-L-methionine + 2 Donor-H2 + 12,18-didecarboxysiroheme <=> 2 Acetate + 2 L-Methionine + 2 H+ + 2 5'-Deoxyadenosine + 2 Acceptor + Fe-coproporphyrin III (rxn41877)
- H2O + GlcNAc-N-acetyl-tunicaminyl-uracil <=> Acetate + GlcNAc-tunicaminyl-uracil (rxn42034, EC 3.5.1.M4)
- H2O + acetyl (11Z)-octadec-11-enoate => Acetate + H+ + (11Z)-octadec-11-en-1-ol (rxn42050, EC 3.1.1.6)
- H2O + Pyruvate + Ubiquinone-6 => CO2 + Acetate + Ubiquinol-6 (rxn42055, EC 1.2.5.1)
- H2O + 2,4-diacetylphloroglucinol => Acetate + H+ + 2',4',6'-trihydroxyacetophenone (rxn42251, EC 3.7.1.n)
- H2O + Sophorosyloxy-FAs-O-6-Diacet <=> Acetate + H+ + Sophorosyloxy-FAs-O-6-Acet (rxn42416)
- H2O + 3-acetyl T-2 <=> Acetate + H+ + 3'-hydroxy T-2 (rxn42489)
- O2 + 17alpha-Hydroxypregnenolone + Reduced flavin <=> H2O + Acetate + 2 H+ + DHA + Flavin (rxn43053, EC 1.14.14.32)
- H2O + 4-acetyloxybenzenesulfonic acid => Acetate + H+ + Phenolsulfonic acid (rxn43056)
- Citrate + CITRATE-LYASE <=> Acetate + Citrate-Lyase-Citryl-Form (rxn43073, EC 2.8.3.10)
- H2O + Acetic ester <=> Acetate + H+ + Alcohols (rxn43136)
- O-Acetyl-L-serine + ethanethiol => Acetate + H+ + 3-(Ethylthio)alanine (rxn43196)
- O-Acetyl-L-serine + isoxazolin-5-one => Acetate + H+ + 3-(5-oxoisoxazolin-2-yl)-L-alanine (rxn43560, EC 2.5.1.118)
- H2O + D-Gal-NAc--Glycoproteins <=> Acetate + CPD-8572 (rxn43582, EC 3.1.1.58)
- acetyl-andilesin A => Acetate + H+ + andilesin B (rxn43605)
- O-Acetyl-L-homoserine + 2-amino-1,3-propanediol <=> Acetate + H+ + (2S)-2-amino-4-[(2R)-2-amino-3-hydroxypropoxy]butanoate (rxn43976, EC 2.5.1.M12)
- O2 + 17alpha-Hydroxyprogesterone + Reduced flavin <=> H2O + Acetate + 2 H+ + Androstenedione + Flavin (rxn44013)
- H2O + Tubulin-acetyl-L-lysine <=> Acetate + Protein-L-lysine (rxn44115)
- H2O + 3,15-acetyl-deoxynivalenol <=> Acetate + H+ + 3-ADON (rxn44352)
- H2O + Acetaminophen <=> Acetate + H+ + p-Aminophenol (rxn45058)
- H2O + 2-hydroxy-5-methyl-6-oxohexa-2,4-dienoate => Acetate + H+ + (2Z)-2-hydroxypenta-2,4-dienoate (rxn45338)
- 3-OH-2-oxindole-3-acetate + Donor-H2 <=> Acetate + Dioxindole + Acceptor (rxn45764)
- H2O + O-Acetyl-ADP-ribose => Acetate + H+ + ADPribose (rxn45772)
- H2O + Sophorosyloxy-FAs-O-6-Acet <=> Acetate + H+ + Sophorosyloxy-Fatty-Acids (rxn45790)
- hydroxymethylene acetate => Acetate + Formaldehyde + H+ (rxn46409)
- H+ [inside] + Malonate [inside] + Na+ [inside] <=> CO2 [inside] + Acetate [inside] + Na+ [outside] (rxn46442, EC 7.2.4.d)
- H2O + 3-O-aceylpapaveroxine => Acetate + H+ + narcotine hemiacetal (rxn46455, EC 3.1.1.x)
- O-Acetyl-L-serine + isoxazolin-5-one => Acetate + H+ + 3-(5-oxoisoxazolin-4-yl)-L-alanine (rxn46998, EC 2.5.1.119)
- H2O + N-(3-hydroxybutan-2-yl)acetamide <=> Acetate + 3-amino-2-butanol (rxn47345)
- H2O + Creatinine + Donor-H2 <=> Acetate + Methylguanidine + Acceptor (rxn47347)
- H2O + 4,15-diacetylnivalenol <=> Acetate + H+ + 4-acetylnivalenol (rxn47386)
- H2O + CITRATE-LYASE <=> Acetate + H+ (rxn47457, EC 3.1.2.16)
- 2 H2O + H+ + (2E)-2-(acetamidomethylene)succinate => CO2 + NH3 + Acetate + 4-Oxobutanoate (rxn47852, EC 3.5.1.29)
- H2O + 2-acetamido-3-[(4-hydroxy-1-oxononan-3-yl)sulfanyl]propanoate <=> Acetate + 4-hydroxy-2-nonenal-[L-Cys] conjugate (rxn48010)
- H2O + Phenyl-Acetates <=> Acetate + H+ + Phenols (rxn48258, EC 3.1.1.2)
- H2O + a 6-(N-acetyl-alpha-D-glucosaminyl)-1-phosphatidyl-1D-myo-inositol <=> Acetate + D-Glucosaminylphosphatidylinositol (rxn48701)
- H2O + acetyl-[citrate lyase ACP] <=> Acetate + H+ + holo-[citrate lyase ACP] (rxn48850)
- O2 + 17alpha-Hydroxyprogesterone + reduced [NADPH--hemoprotein reductase] <=> H2O + Acetate + 2 H+ + Androstenedione + oxidized [NADPH--hemoprotein reductase] (rxn48928)
- H2O + N-Acetyl-alpha-D-galactosaminyl-(1,3)-[alpha-L-fucosyl-(1,2)]-D- galactoside <=> Acetate + an alpha-D-galactosaminyl-(1->3)-[alpha-L-fucosyl-(1->2)]-beta-D-galactosyl derivative (rxn48936)
- O-Acetyl-L-serine + zeatin <=> Acetate + H+ + Lupinate (rxn49133)
- 2 H2O + H+ + 2-(acetamidomethylene)-3-(hydroxymethyl)succinate => CO2 + NH3 + Acetate + 2-(Hydroxymethyl)-4-oxobutanoate (rxn49159)
- H2O + N(6)-acetyl-L-lysyl-[alpha-tubulin] <=> Acetate + L-lysyl-[alpha-tubulin] (rxn49419)
- H2O + 17-O-Acetylajmaline <=> Acetate + H+ + ajmaline (rxn49454)
- H2O + N-acetyl-9-O-acetylneuraminate => Acetate + H+ + Neu5Ac (rxn49491)
- H2O + 17-O-Acetylnorajmaline <=> Acetate + H+ + norajmaline (rxn49574)
- H2O + N-acetyl-4-O-acetylneuraminate => Acetate + H+ + Neu5Ac (rxn49690)
- H2O + Pyruvate + a ubiquinone <=> CO2 + Acetate + a ubiquinol (rxn49790)
- H2O + ergosta-5,7,22,24(28)-tetraen-3beta-yl acetate => Acetate + H+ + 5,7,22,24(28)-Ergostatetraenol (rxn50201)
- H2O + an N-acetyl-L-cysteine-S-conjugate <=> Acetate + S-Alkyl-L-cysteine (rxn50555)
- 2 S-Adenosyl-L-methionine + 2 H+ + 2 Donor-H2 + 12,18-didecarboxysiroheme <=> 2 Acetate + 2 L-Methionine + 2 5'-Deoxyadenosine + 2 Sulfur-Acceptors + Fe-coproporphyrin III (rxn50652)
- H2O + 1-O-hexadecyl-2-acetyl-sn-glycerol => Acetate + H+ + 1-O-hexadecyl-sn-glycerol (rxn50833)
- H2O + 1-O-hexadecyl-2-acetyl-sn-glycero-3-phosphocholine => Acetate + H+ + 1-O-hexadecyl-sn-glycero-3-phosphocholine (rxn51184)
- H2O + 1-O-octadecyl-2-acetyl-sn-glycero-3-phosphocholine => Acetate + H+ + 1-O-octadecyl-sn-glycero-3-phosphocholine (rxn51338)
- H2O + 1-hexadecanoyl-2-acetyl-sn-glycero-3-phosphocholine => Acetate + H+ + 1-Palmitoylglycerophosphocholine (rxn51343)
- H2O + 1-O-tetradecyl-2-acetyl-sn-glycero-3-phosphocholine => Acetate + H+ + 1-O-tetradecyl-sn-glycero-3-phosphocholine (rxn51379)
- H2O + 1-O-dodecyl-2-acetyl-sn-glycero-3-phosphocholine => Acetate + H+ + 1-O-dodecyl-sn-glycero-3-phosphocholine (rxn51380)
- H2O + 1-O-decyl-2-acetyl-sn-glycero-3-phosphocholine => Acetate + H+ + 1-O-decyl-sn-glycero-3-phosphocholine (rxn51381)
- H2O + 1-O-hexadecyl-2-acetyl-sn-glycero-3-phosphate => Acetate + H+ + 1-O-hexadecyl-sn-glycero-3-phosphate (rxn51427)
- H2O + 1-O-hexadecyl-2-acetyl-sn-glycero-3-phosphoethanolamine => Acetate + H+ + 1-O-hexadecyl-sn-glycero-3-phosphoethanolamine (rxn51428)
- Acetyl-CoA + 3-Dehydrocarnitine <=> Acetate + 3-dehydrocarnityl-CoA (rxn52144)
- H2O + triacetin <=> Acetate + H+ + diacetylglycerol (rxn52541)
- O2 + 17alpha-Hydroxypregnenolone + reduced [NADPH--hemoprotein reductase] <=> H2O + Acetate + 2 H+ + DHA + oxidized [NADPH--hemoprotein reductase] (rxn52919)
- H2O + acetamide, N-(5-aminopentyl)- <=> Acetate + Cadaverine (rxn53217)
- H2O + N1-Acetylspermine <=> Acetate + Spermine (rxn53218)
- O2 + 16alpha,17alpha-dihydroxypregnenolone + reduced [NADPH--hemoprotein reductase] <=> H2O + Acetate + 2 H+ + 16alpha-Hydroxydehydroepiandrosterone + oxidized [NADPH--hemoprotein reductase] (rxn53451)
- H2O + N-Acetyl-L-phenylalanine <=> Acetate + L-Phenylalanine (rxn53652)
- H2O + 1-octadecanoyl-2-acetyl-sn-glycero-3-phosphocholine => Acetate + H+ + 1-18:0-lysoPC (rxn53696)
- H2O + (S)-N-acetyl-1-phenylethylamine <=> Acetate + (1S)-1-phenylethanamine (rxn54174)
- H2O + (R)-N-acetyl-1-phenylethylamine <=> Acetate + (R)-1-phenylethylamine (rxn54175)
- H2O + N(6)-acetyl-L-lysyl-[protein] <=> Acetate + L-lysyl-[protein] (rxn54410)
- H2O + acetyl-ADP-ribose => Acetate + H+ + ADPribose (rxn54411)
- H2O + N(6)-acetyl-L-lysyl-[histone] <=> Acetate + L-lysyl-[histone] (rxn54423)
- H2O + N-(acetyl)-sphing-4-enine <=> Acetate + Sphingoid (rxn54479)
- dihydroprecondylocarpine acetate <=> Acetate + 2 H+ + Catharanthine (rxn54501)
- dihydroprecondylocarpine acetate <=> Acetate + H+ + Tabersonine (rxn54502)
- NADPH + dihydroprecondylocarpine acetate <=> NADP + Acetate + (+)-vincadifformine (rxn54503)
- H2O + 4-Acetyl-1-(beta-D-ribofuranosyl)cytosine <=> Acetate + H+ + Cytidine (rxn55364)
- H2O + N(4)-acetyl-2'-deoxycytidine <=> Acetate + H+ + Deoxycytidine (rxn55365)
- H2O + N(4)-acetylcytosine <=> Acetate + H+ + Cytosine (rxn55366)
- H2O + N-Acetylserotonin <=> Acetate + Serotonin (rxn56261)
- H2O + N-acetyltyramine <=> Acetate + Tyramine (rxn56262)
- H2O + N-acetyltryptamine <=> Acetate + Tryptamine (rxn56263)
- H2O + N-acetyl-L-glutamine <=> Acetate + L-Glutamine (rxn56299)
- H2O + a UDP-3-O-[(3R)-3-hydroxyacyl]-N-acetyl-alpha-D-glucosamine <=> Acetate + a UDP-3-O-[(3R)-3-hydroxyacyl]-alpha-D-glucosamine (rxn56403)
- H2O + N-acetyl-alpha-D-glucosaminyl-[heparan sulfate](n) <=> Acetate + alpha-D-glucosaminyl-[heparan sulfate](n) (rxn56953)
- H2O + 15-ADON <=> Acetate + H+ + DON (rxn57034)
- H2O + Acetylcysteine <=> Acetate + L-Cysteine (rxn57057)
- H2O + chitobiose-6-phosphate <=> Acetate + 6-phospho-beta-D-glucosaminyl-(1->4)-N-acetyl-D-glucosamine (rxn57129)
- O2 + (R)-(1-hydroxyethyl)phosphonate => Phosphate + Acetate + 2 H+ (rxn57135)
- H2O + UDP-3-O-[(3R)-3-hydroxyhexanoyl]-N-acetyl-alpha-D-glucosamine <=> Acetate + UDP-3-O-[(3R)-3-hydroxy-hexadecanoyl]-alpha-D-glucosamine (rxn57332)
- dihydroprecondylocarpine acetate (enamine form) <=> Acetate + H+ + dehydrosecodine (rxn57457)
- H2O + Acetaldehyde + 2 Oxidized-ferredoxins <=> Acetate + 3 H+ + 2 Reduced-ferredoxins (rxn57690)
- H2O + Acetyl-ACP <=> Acetate + H+ + ACP (rxn57992)
- H2O + alpha-acetyldigitoxin => Acetate + H+ + Digitoxin (rxn58030)
- H2O + an N-acetyl-6-diazo-5-oxo-L-norleucyl-[6-diazo-5-oxo-L-norleucine-carrier protein] <=> Acetate + a 6-diazo-5-oxo-L-norleucyl-[6-diazo-5-oxo-L-norleucine-carrier protein] (rxn58230)
- H2O + Heparan-sulfate-L-iduronate <=> Acetate + H+ + HEPARIN-GLUCOSAMINE (rxn58316)
- H2O + Acetyl-CoA + DMSP <=> Acetate + H+ + Methyl sulfide + 3-Hydroxypropanoyl-CoA (rxn58429)
- ditrans,octacis-undecaprenyldiphospho-N-acetyl-(N-acetylglucosaminyl)muramate => Acetate + ditrans,octacis-undecaprenyldiphospho-(N-acetylglucosaminyl)muramic delta-lactam (rxn58432)
- H2O + 2-hydroxy-6-oxohepta-2,4-dienoate => Acetate + H+ + (2Z)-2-hydroxypenta-2,4-dienoate (rxn58523)
- H2O [inside] + Pyruvate [inside] + Ubiquinones [outside] <=> CO2 [inside] + Acetate [inside] + Ubiquinols [outside] (rxn58580)
- Acetyl-CoA + gamma-butyrobetaine <=> Acetate + gamma-butyrobetainyl-CoA (rxn58655)
- H2O + N-demethyllincomycin mercapturate <=> Acetate + N-demethyllincomycin-S-cysteine conjugate (rxn58704)
- H2O [inside] + Pyruvate [inside] + Ubiquinone-6 [outside] => CO2 [inside] + Acetate [inside] + Ubiquinol-6 [outside] (rxn58756)
- 4 H2O + H+ + Dipicolinate => 2 CO2 + NH3 + Acetate + Propionate (rxn59443)
- H2O + Phenylacetic acid <=> Acetate + Phenol (rxn59474)
- H2O + UDP-3-O-[(3R)-3-hydroxydodecanoyl]-N-acetyl-alpha-D-glucosamine <=> Acetate + UDP-3-O-[(3R)-3-hydroxydodecanoyl]-alpha-D-glucosamine (rxn59712)
- H2O + UDP-2,3-diacetamido-2,3-dideoxy-alpha-D-glucuronate <=> Acetate + UDP-3-acetamido-2-amino-2,3-dideoxy-alpha-D-glucuronate (rxn59847)
- H2O + acetylated homogalacturonan <=> Acetate + H+ + PECTATE (rxn59954)
- H2O + 3-ADON <=> Acetate + H+ + DON (rxn59988)
- H2O + Acetylxylan <=> Acetate + 1-4-beta-Xylan (rxn60139)
- H2O + UDP-2-acetamido-2,3-dideoxy-3-{[(3R)-3-hydroxyhexadecanoyl]amino}-alpha-D-glucopyranose <=> Acetate + UDP-3-N-[(3R)-3-hydroxyhexanoyl]-alpha-3-amino-3-deoxy-D-glucosamine (rxn60154)
- H2O + UDP-3-O-[(3R)-3-hydroxy-13-methyltetradecanoyl]-N-acetyl-alpha-D-glucosamine <=> Acetate + UDP-3-O-[(3R)-3-hydroxy-13-methyltetradecanoyl]-alpha-D-glucosamine (rxn60277)
- H2O + UDP-3-O-[(3R)-3-hydroxyacyl]-N-acetyl-alpha-D-glucosamine <=> Acetate + UDP-3-O-[(3R)-3-hydroxyacyl]-alpha-D-glucosamine (rxn60367)
- O2 + Reduced flavin + 17-hydroxybrexanolone <=> H2O + Acetate + 2 H+ + Androsterone + Flavin (rxn60372)
- H2O + 4-acetylnivalenol <=> Acetate + H+ + nivalenol (rxn60453)
- H2O + UDP-3-O-[(3R)-3-hydroxydecanoyl]-N-acetyl-alpha-D-glucosamine <=> Acetate + UDP-3-O-[(3R)-3-hydroxydecanoyl]-alpha-D-glucosamine (rxn60688)
- Acetate <=> Acetate (rxn60772)
Consumed in:
- ATP + CoA + Acetate <=> ADP + Phosphate + Acetyl-CoA (rxn00172, EC 6.2.1.13)
- ATP + CoA + Acetate <=> PPi + AMP + Acetyl-CoA (rxn00175, EC 6.2.1.1)
- ATP + Acetate <=> ADP + Acetylphosphate (rxn00225, EC 2.7.2.1, 2.7.2.15)
- PPi + Acetate <=> Phosphate + Acetylphosphate (rxn00230, EC 2.7.2.12)
- Acetate + Butyryl-CoA <=> Acetyl-CoA + Butyrate (rxn00875, EC 2.8.3.8)
- Acetate + Acetoacetyl-CoA <=> Acetyl-CoA + Acetoacetate (rxn00990, EC 2.8.3.-, 2.8.3.8)
- Acetate + 7-Methyl-3-oxooctanoyl-CoA => H2O + 3-Hydroxy-3-(4-methylpent-3-en-1-yl)glutaryl-CoA (rxn02987, EC 4.1.3.26)
- Acetate + Lactoyl-CoA <=> Acetyl-CoA + L-Lactate (rxn03798, EC 2.8.3.1)
- Acetate + H+ + Acyl-CoA <=> Acetyl-CoA + Alkanate (rxn05833, EC 2.8.3.8)
- ATP + Acetate + Citrate (pro-3S)-lyase (thiol form) <=> PPi + AMP + Citrate (pro-3S)-lyase (acetyl form) (rxn06694, EC 6.2.1.22)
- Acetate + Saligenin => H2O + Aspirin (rxn12299)
- ATP + Acetate + ACP <=> PPi + AMP + Acetyl-ACP (rxn16317, EC 6.2.1.35)
- Acetate + Saturated-Fatty-Acyl-CoA <=> Acetyl-CoA + Fatty-Acids (rxn19023, EC 2.8.3.8)
- ATP + Acetate + DEACETYL-CITRATE-LYASE <=> PPi + AMP + CITRATE-LYASE (rxn19313, EC 6.2.1.22)
- Acetate + Hg2+ + Benzene => H+ + Phenylmercury acetate (rxn20744, EC 4.99.1.2)
- ATP + Acetate + Inactive-citramalate-lyases <=> PPi + AMP + Citramalate-lyases (rxn22161)
- Acetate + indol <=> 2 H+ + Indoleacetate (rxn23703)
- ATP + Acetate + Malonate-Decarboxylases-Thiol-Form <=> PPi + AMP + Malonate-Decarboxylases-Acetyl-Form (rxn25831, EC 6.2.1.35)
- CO2 + Acetate + 2 H+ + 2 e- <=> H2O + Pyruvate (rxn26393)
- ATP [inside] + CoA [inside] + Acetate [inside] <=> PPi [inside] + AMP [outside] + Acetyl-CoA [inside] (rxn33879, EC 6.2.1.1)
- Acetate + Saturated-Fatty-Acyl-CoA <=> Acetyl-CoA + CPD66-39 (rxn41232, EC 2.8.3.8)
- Acetate => Acetyl-CoA + Acetoacetate (rxn44633)
- Acetate + Pentanoyl-CoA <=> Acetyl-CoA + Valerate (rxn45006)
- Acetate + H+ => L-Ascorbate + Acetylphosphate (rxn45224)
- ATP + Acetate + Holo-malonate-decarboxylases <=> PPi + AMP + Malonate-Decarboxylases-Acetyl-Form (rxn45773, EC 6.2.1.35)
- Acetate + indol + Acceptor <=> Indoleacetate + Donor-H2 (rxn45779)
- Acetate + H+ => H2O + Cephalosporin C (rxn46374, EC 3.1.1.41)
- ATP + Acetate + HOLO-CITRATE-LYASE <=> PPi + AMP + CITRATE-LYASE (rxn48418, EC 6.2.1.22)
- Acetate + H+ + an acyl-CoA <=> Acetyl-CoA + a carboxylate (rxn48830)
- ATP + Acetate + holo-[citrate lyase ACP] <=> PPi + AMP + acetyl-[citrate lyase ACP] (rxn49573)
- ATP + Acetate + cytidine(34) in elongator tRNA(Met) <=> PPi + AMP + N(4)-acetylcytidine(34) in elongator tRNA(Met) (rxn54418)
- H2O2 + Acetate + H+ => H2O + peracetic acid (rxn56520)
- CO2 [inside] + Acetate [inside] + 2 H+ [inside] + 2 e- [outside] <=> H2O [inside] + Pyruvate [inside] (rxn59183)